Ligand: Cdh18
Organism: Mus musculus

Receptors in cell-cell communication lists:
1. Cdh9 (Cadherin-9): listed by NicheNet v1; predicted